Left side:
- D-glycero-beta-D-manno-heptose 1-phosphate [D-glycero-β-D-manno-heptose 1-phosphate(2−)]: CHEBI:61593; formula C7H13O10P, charge -2; SMILES O=P([O-])([O-])O[C@@H]1O[C@H]([C@H](O)CO)[C@@H](O)[C@H](O)[C@@H]1O
- UTP [UTP(4−)]: CHEBI:46398; formula C9H11N2O15P3, charge -4; SMILES O=c1ccn([C@@H]2O[C@H](COP(=O)([O-])OP(=O)([O-])OP(=O)([O-])[O-])[C@@H](O)[C@H]2O)c(=O)[nH]1
- H(+) [hydron]: CHEBI:15378; formula H, charge 1; SMILES [H+]
Right side:
- UDP-D-glycero-beta-D-manno-heptose [UDP-D-glycero-β-D-manno-heptose(2−)]: CHEBI:232884; formula C16H24N2O18P2, charge -2; SMILES O=c1ccn([C@@H]2O[C@H](COP(=O)([O-])OP(=O)([O-])O[C@@H]3O[C@H]([C@H](O)CO)[C@@H](O)[C@H](O)[C@@H]3O)[C@@H](O)[C@H]2O)c(=O)[nH]1
- diphosphate [diphosphate(3−)]: CHEBI:33019; formula HO7P2, charge -3; SMILES O=P([O-])([O-])OP(=O)([O-])O
Reaction SMILES (left to right): [H][C@]1([C@H](O)CO)O[C@@H](OP(=O)([O-])[O-])[C@@H](O)[C@@H](O)[C@@H]1O.O=C1C=CN([C@@H]2O[C@H](COP(=O)([O-])OP(=O)([O-])OP(=O)([O-])[O-])[C@@H](O)[C@H]2O)C(=O)N1.[H+]>>[H][C@]1([C@H](O)CO)O[C@@H](OP(=O)([O-])OP(=O)([O-])OC[C@H]2O[C@@H](N3C=CC(=O)NC3=O)[C@H](O)[C@@H]2O)[C@@H](O)[C@@H](O)[C@@H]1O.O=P([O-])([O-])OP(=O)([O-])O
Status: approved, chemically balanced.

Literature: PMID:39116220

These participants make up RHEA:83319: D-glycero-beta-D-manno-heptose 1-phosphate + UTP + H(+) = UDP-D-glycero-beta-D-manno-heptose + diphosphate
